Pathway: L-homocysteine biosynthesis
Organism: Xanthomonas oryzae pv. oryzae (strain PXO99A)

Class: Amino-acid biosynthesis

Sub-pathway: L-homocysteine from S-adenosyl-L-homocysteine
Step 1 of 1: Adenosylhomocysteinase, gene ahcY (PXO_04338), UniProt B2SPN6, EC 3.13.2.1
  S-adenosyl-L-homocysteine + H2O = L-homocysteine + adenosine [RHEA:21708]
  Cofactors: NAD(+)
  Location: Cytoplasm
  Evidence for the pathway: by sequence model
